Operon: yiaF
Organism: Escherichia coli K-12 MG1655
Source: RegulonDB 14.5
Location: 3718334-3719044, reverse strand
Promoter sequences: the transcription start is the capital letter

Genes in order:
1. yiaF (b3554): DUF3053 domain-containing protein YiaF

Transcription units:
- yiaF, from promoter yiaFp, start -53 from yiaF, sequence taccaggaagattacgtagaaagggtatcctgcaagcctgtcctggactatccttgtcacGtcagacacgcgtgtgtcgtt. Weak evidence.
